UDP-N-acetyl-alpha-D-glucosamine biosynthesis in Neisseria gonorrhoeae (strain ATCC 700825 / FA 1090)

Class: Nucleotide-sugar biosynthesis

Sub-pathway: N-acetyl-alpha-D-glucosamine 1-phosphate from alpha-D-glucosamine 6-phosphate (route II)
Step 2 of 2: Bifunctional protein GlmU, gene glmU (NGO_2053), UniProt Q5F577, EC 2.7.7.23, 2.3.1.157
  alpha-D-glucosamine 1-phosphate + acetyl-CoA = N-acetyl-alpha-D-glucosamine 1-phosphate + CoA + H(+) [RHEA:13725]
  N-acetyl-alpha-D-glucosamine 1-phosphate + UTP + H(+) = UDP-N-acetyl-alpha-D-glucosamine + diphosphate [RHEA:13509]
  Cofactors: Mg(2+)
  Location: Cytoplasm
  Evidence for the pathway: by sequence model

Sub-pathway: UDP-N-acetyl-alpha-D-glucosamine from N-acetyl-alpha-D-glucosamine 1-phosphate
Step 1 of 1: Bifunctional protein GlmU, gene glmU (NGO_2053), UniProt Q5F577, EC 2.7.7.23, 2.3.1.157
  alpha-D-glucosamine 1-phosphate + acetyl-CoA = N-acetyl-alpha-D-glucosamine 1-phosphate + CoA + H(+) [RHEA:13725]
  N-acetyl-alpha-D-glucosamine 1-phosphate + UTP + H(+) = UDP-N-acetyl-alpha-D-glucosamine + diphosphate [RHEA:13509]
  Cofactors: Mg(2+)
  Location: Cytoplasm
  Function: Catalyzes the last two sequential reactions in the de novo biosynthetic pathway for UDP-N-acetylglucosamine (UDP-GlcNAc). The C-terminal domain catalyzes the transfer of acetyl group from acetyl coenzyme A to glucosamine-1-phosphate (GlcN-1-P) to produce N-acetylglucosamine-1-phosphate (GlcNAc-1-P), which is converted into UDP-GlcNAc by the transfer of uridine 5-monophosphate (from uridine 5-triphosphate), a reaction catalyzed by the N-terminal domain.
  Evidence for the pathway: by sequence model
